MNXR167972: 15-hydroxyprostaglandin dehydrogenase (NAD(+))

Reaction: NADH + 15-oxo-prostaglandin A1 + H(+) = prostaglandin A1 + NAD(+)
Mass and charge balanced.
EC numbers: 1.1.1.141 (15-hydroxyprostaglandin dehydrogenase (NAD(+)))

The same reaction in each source database:
- MetaCyc RXN-22264: prostaglandin A1 + NAD+ => 15-dehydro-prostaglandin A1 + NADH + H+
- Rhea 41263: prostaglandin A1 + NAD(+) = 15-oxo-prostaglandin A1 + NADH + H(+)
